Compound: UDP-2,3-diacetamido-2,3-dideoxy-alpha-D-mannuronate
KEGG compound C19745
Also called: UDP-alpha-D-ManNAc3NAcA; UDP-2,3-diacetamido-2,3-dideoxy-alpha-D-mannuronic acid

Properties
* Formula: C19H28N4O18P2
* Exact mass: 662.0874
* Mol weight: 662.39

Reactions
* UDP-2,3-diacetamido-2,3-dideoxy-alpha-D-glucuronate <=> UDP-2,3-diacetamido-2,3-dideoxy-alpha-D-mannuronate (R09600, EC 5.1.3.23)
* UDP-2,3-diacetamido-2,3-dideoxy-alpha-D-mannuronate <=> UDP-2,3-dideoxy-2-acetamido-3-acetamidino-alpha-D-mannuronic acid (R12586)

Pathways
* O-Antigen nucleotide sugar biosynthesis (map00541)
* Metabolic pathways (map01100)
* Biosynthesis of nucleotide sugars (map01250)

Modules
* UDP-ManNAc3NAcA biosynthesis, UDP-GlcNAc => UDP-ManNAc3NAcA (M01035)

Classification
* Nucleotide sugars [br08020.html] > Monosaccharides vs nucleotides

Cross-references
* PubChem: 135626212
* PDB-CCD: MJ3[PDBj]
